MNXR108782: 2-hydroxy-2-hydropyrone-4,6-dicarboxylate:NAD+ 6-oxidoreductase

Reaction: NADH (MNXM10) + 2-oxo-2H-pyran-4,6-dicarboxylate (MNXM1211) + H(+) (MNXM1) = 4-carboxy-2-hydroxymuconate semialdehyde hemiacetal (MNXM2943) + NAD(+) (MNXM8)
Mass and charge balanced.
Compounds:
- NADH (MNXM10; chebi:57945), C21H27N7O14P2, charge -2, SMILES NC(=O)C1=CN([C@@H]2O[C@H](COP(=O)([O-])OP(=O)([O-])OC[C@H]3O[C@@H](N4C=NC5=C4N=CN=C5N)[C@H](O)[C@@H]3O)[C@@H](O)[C@H]2O)C=CC1
- 2-oxo-2H-pyran-4,6-dicarboxylate (MNXM1211; chebi:58304), C7H2O6, charge -2, SMILES O=C1C=C(C(=O)[O-])C=C(C(=O)[O-])O1
- H(+) (MNXM1; mnx:PROTON), H, charge 1, SMILES [H+]
- 4-carboxy-2-hydroxymuconate semialdehyde hemiacetal (MNXM2943; chebi:61985), C7H4O6, charge -2, SMILES O=C([O-])C1=CC(O)OC(C(=O)[O-])=C1
- NAD(+) (MNXM8; chebi:57540), C21H26N7O14P2, charge -1, SMILES NC(=O)C1=CC=C[N+]([C@@H]2O[C@H](COP(=O)([O-])OP(=O)([O-])OC[C@H]3O[C@@H](N4C=NC5=C4N=CN=C5N)[C@H](O)[C@@H]3O)[C@@H](O)[C@H]2O)=C1
EC numbers: 1.1.1.312 (2-hydroxy-4-carboxymuconate semialdehyde hemiacetal dehydrogenase); 1.2.1.45 (Transferred entry: 1.1.1.312)

The same reaction in each source database:
- KEGG R04278 (2-hydroxy-2-hydropyrone-4,6-dicarboxylate:NAD+ 6-oxidoreductase): 2-Hydroxy-2-hydropyrone-4,6-dicarboxylate + NAD+ <=> 2-Pyrone-4,6-dicarboxylate + NADH + H+
- ModelSEED rxn02981 (2-hydroxy-2-hydropyrone-4,6-dicarboxylate:NAD+ 6-oxidoreductase; 2-Hydroxy-2-hydropyrone-4,6-dicarboxylate:NAD+ 6-oxidoreductase; R04278): NAD + 2-Hydroxy-2-hydropyrone-4,6-dicarboxylate = NADH + H+ + 2-Pyrone-4,6-dicarboxylate
